Organism: Homo sapiens
Source: Zhong2015, functional category of intercellular communication
Parent category: cell adhesion

Members (2):
MAG, OMG

Category: myelin adhesion